LTK: innate immunity interactions
Curated in InnateDB. Organism: Homo sapiens.

- LTK physically interacts with PTPN1 (physical interaction). peptide array, PMID 12237455; filter binding, PMID 12237455; unspecified method, PMID 12237455
- TNK2 interacts with LTK (physical association). pull down, fibroblast, kidney, PMID 19815557; affinity chromatography technology, PMID 19815557